MNXR132528: reaction in the MetaNetX namespace

Reaction: IGF-I receptor (MNXM167976) + Insulin-like growth factor I (MNXM18687) = IGF-I receptor complex (MNXM167977)
Not balanced or not checked.

The same reaction in each source database:
- SABIO-RK 13999: IGF-I receptor + Insulin-like growth factor I = IGF-I receptor complex
